EC 1.3.1.33: protochlorophyllide reductase (BRENDA) (part 1 of 6)
Synonyms: bchB, bchL, bchN, dark active protochlorophyllide oxidoreductase, dark operative protochlorophyllide oxidoreductase, dark-operative protochlorophyllide oxidoreductase, DPOR, faded green leaf, Fgl, LHPP, light-activated enzyme protochlorophyllide oxidoreductase, light-dependent NADPH-protochlorophyllide oxidoreductase, light-dependent NADPH: protochlorophyllide oxidoreductase, light-dependent NADPH:Pchlide oxidoreductase, light-dependent NADPH:protochlorophyllide oxidoreductase, Light-dependent protochlorophyllide oxidoreductase, light-dependent protochlorophyllide oxidoreductases, light-driven enzyme protochlorophyllide oxidoreductase, light-independent (dark) Pchlide oxidoreductase, light-independent NADPH:protochlorophyllide oxidoreductase, light-independent protochlorophyllide oxidoreductase, LIPOR, LPOR, NADPH Pchlide oxidoreductase, NADPH-Pchlide oxidoreductase, NADPH-protochlorophyllide oxidoreductase, NADPH-protochlorophyllide oxidoreductase (POR)-like protein, NADPH-protochlorophyllide oxidoreductase A, NADPH-protochlorophyllide oxidoreductase B, NADPH-protochlorophyllide reductase, NADPH2-protochlorophyllide oxidoreductase, NADPH: protochlorophyllide oxidoreductase, NADPH: protochlorophyllide oxidoreductase A, NADPH: protochlorophyllide oxidoreductase B, NADPH:Pchlide oxidoreductase, NADPH:Pchlide oxidoreductase A, NADPH:protochlorophyllide (Pchlide) oxidoreductase, NADPH:protochlorophyllide oxidoreductase, NADPH:protochlorophyllide oxidoreductase A, NADPH:protochlorophyllide oxidoreductase B, Os04g58200, Os10g0496900, OsPORA, OsPORB, Pchilde reductase, Pchlide oxidoreductase, PCR, POR, POR A, POR B, POR C, POR pPm1, POR pPm2, POR-PChlide640, POR-PChlide650, POR1, POR2, POR3, PORA, PORB, PORC, protochlorophyllide oxidoreductase, protochlorophyllide oxidoreductase A, protochlorophyllide oxidoreductase B, protochlorophyllide oxidoreductase C, protochlorophyllide oxidoreductase POR-PChlide640, protochlorophyllide oxidoreductase POR-PChlide650, protochlorophyllide photooxidoreductase
BRENDA pathways: chlorophyll metabolism
KEGG pathways: Biosynthesis of secondary metabolites; Porphyrin metabolism
MetaCyc pathways: 3,8-divinyl-chlorophyllide a biosynthesis I (aerobic, light-dependent)

Protein in Thermosynechococcus vestitus: srain BP-1 [Heyes 2006a]; studied in [McFarlane 2005, Heyes 2007, Heyes 2009a, Heyes 2008, Menon 2009a, Heyes 2009c, Menon 2009b, Durin 2009, Zhang 2021]; por (Q8DLC1) [Menon 2016, Archipowa 2018, Dong 2020]
Natural substrates and products in Thermosynechococcus vestitus: divinyl protochlorophyllide a + NADPH -> divinyl chlorophyllide a + NADP+ [Heyes 2006a]; monovinyl protochlorophyllide a + NADPH -> monovinyl chlorophyllide a + NADP+ [Heyes 2006a]; protochlorophyllide + NADPH + H+ -> chlorophyllide + NADP+ (activation by light) [Heyes 2009a, Heyes 2008, Menon 2009a, Heyes 2009c, Menon 2009b]; protochlorophyllide + NADPH -> chlorophyllide + NADP+ [Menon 2009b]; chlorophyllide a + NADP+ <=> protochlorophyllide + NADPH + H+ (POR catalyzes the NADPH-dependent reduction of the C17-C18 double bond of protochlorophyllide to form chlorophyllide) [Durin 2009]; protochlorophyllide + NADPH + H+ -> chlorophyllide a + NADP+ [Menon 2016, Archipowa 2018]; protochlorophyllide + NADPH + H+ -> chlorophyllide a + NADP+ (light-dependent reaction of chlorophyll biosynthesis) [Zhang 2021]
Substrates and products in Thermosynechococcus vestitus: protochlorophyllide + NADPH -> chlorophyllide + NADP+ [McFarlane 2005]; protochlorophyllide a + NADPH + H+ -> chlorophyllide a + NADP+ (light-dependent reaction) [Heyes 2007]; individual steps of the reaction catalyzed by the light-activated enzyme protochlorophyllide oxidoreductase couple with solvent dynamics, temperature-dependent UV-visible microspectrophotometry study, overview [Durin 2009]; protochlorophyllide + NADPH + H+ -> chlorophyllide a + NADP+ (stepwise hydride transfer. The enzyme catalyzes the stereospecific trans addition of a hydride anion and a proton across the C17-C18 double bond of protochlorophyllide) [Archipowa 2018]
Cofactors in Thermosynechococcus vestitus: NADPH [Heyes 2007, Heyes 2009a, Heyes 2008, Menon 2009a, Heyes 2009c, Menon 2009b, Durin 2009, Menon 2016, Archipowa 2018]; NADP+ [Durin 2009]
Activators (+) in Thermosynechococcus vestitus: light (light-activated enzyme, activation is possible at cryogenic temperatures) [Durin 2009]
Inhibitors (-) in Thermosynechococcus vestitus: 2',5'-ADP (competitive inhibition of NADPH binding) [Heyes 2008]
Ki in Thermosynechococcus vestitus: 0.00302 mM for 2',5'-ADP (calculated competitive inhibition constant) [Heyes 2008]
KM in Thermosynechococcus vestitus: spectroscopic and detailed kinetic characterization of reaction [Heyes 2006a]; 0.00083 mM for divinyl protochlorophyllide a (pH 7.5) [Heyes 2006a]; 0.00136 mM for monovinyl protochlorophyllide a (pH 7.5) [Heyes 2006a]; detailed steady-state kinetics characterization of enzyme [McFarlane 2005]; 0.000013 mM for NADPH (50°C, pH 7.5) [McFarlane 2005]; 0.0018 mM for protochlorophyllide (50°C, pH 7.5) [McFarlane 2005]; for protochlorophyllide (mutant K197A, relative activity 2.7%) [Menon 2009a]; for protochlorophyllide (mutant K197Q, relative activity 2.0%) [Menon 2009a]; for protochlorophyllide (mutant K197R, relative activity 2.3%) [Menon 2009a]; for protochlorophyllide (mutant Y193A, relative activity 5.5%) [Menon 2009a]; for protochlorophyllide (mutant Y193F, relative activity 19.5%) [Menon 2009a]; for protochlorophyllide (mutant Y193S, relative activity 2.4%) [Menon 2009a]; for protochlorophyllide (wild type enzyme, relative activity 100%) [Menon 2009a, Menon 2009b]; for protochlorophyllide (mutant C199/C226S, relative activity 6.6%) [Menon 2009b]; for protochlorophyllide (mutant C199S, relative activity 98.2%) [Menon 2009b]; for protochlorophyllide (mutant C226S, relative activity 7.2%) [Menon 2009b]; for protochlorophyllide (mutant C37S, relative activity 99.4%) [Menon 2009b]; for protochlorophyllide (mutant C37S/C199S, relative activity 98.8%) [Menon 2009b]; for protochlorophyllide (mutant C37S/C199S/C226S, relative activity 7.1%) [Menon 2009b]; for protochlorophyllide (mutant C37S/C226S, relative activity 6.8%) [Menon 2009b]; kinetic model with thermodynamic parameters governing catalytic interconversion rates, overview [Durin 2009]; 0.0008 mM for NADPH (pH 7.5, 40°C, mutant enzyme P158F) [Zhang 2021]; 0.0009 mM for NADPH (pH 7.5, 40°C, wild-type enzyme) [Zhang 2021]; 0.001 mM for NADPH (pH 7.5, 40°C, mutant enzyme F233Y) [Zhang 2021]; 0.0022 mM for NADPH (pH 7.5, 40°C, mutant enzyme K156N/I157V) [Zhang 2021]; 0.0025 mM for NADPH (pH 7.5, 40°C, mutant enzyme F237Y) [Zhang 2021]; 0.0029 mM for NADPH (pH 7.5, 40°C, mutant enzyme F233L) [Zhang 2021]; 0.0029 mM for NADPH (pH 7.5, 40°C, mutant enzyme I157V) [Zhang 2021]; 0.0029 mM for NADPH (pH 7.5, 40°C, mutant enzyme K156N) [Zhang 2021]; 0.0033 mM for NADPH (pH 7.5, 40°C, mutant enzyme P158A) [Zhang 2021]; 0.0069 mM for protochlorophyllide (pH 7.5, 40°C, mutant enzyme F237Y) [Zhang 2021]; 0.0075 mM for protochlorophyllide (pH 7.5, 40°C, mutant enzyme F233L) [Zhang 2021]; 0.0078 mM for protochlorophyllide (pH 7.5, 40°C, wild-type enzyme) [Zhang 2021]
KM in Thermosynechococcus vestitus: 0.0081 mM for protochlorophyllide (pH 7.5, 40°C, mutant enzyme F233Y) [Zhang 2021]; 0.0107 mM for protochlorophyllide (pH 7.5, 40°C, mutant enzyme I157V) [Zhang 2021]; 0.0135 mM for protochlorophyllide (pH 7.5, 40°C, mutant enzyme P158A) [Zhang 2021]; 0.0151 mM for protochlorophyllide (pH 7.5, 40°C, mutant enzyme K156N) [Zhang 2021]; 0.0166 mM for protochlorophyllide (pH 7.5, 40°C, mutant enzyme K156N/I157V) [Zhang 2021]; 0.0181 mM for protochlorophyllide (pH 7.5, 40°C, mutant enzyme P158F) [Zhang 2021]
kcat in Thermosynechococcus vestitus: 0.003 s-1 for protochlorophyllide (mutant K197Q) [Menon 2009a]; 0.004 s-1 for protochlorophyllide (mutant K197A) [Menon 2009a]; 0.004 s-1 for protochlorophyllide (mutant K197R) [Menon 2009a]; 0.004 s-1 for protochlorophyllide (mutant Y193S) [Menon 2009a]; 0.009 s-1 for protochlorophyllide (mutant Y193A) [Menon 2009a]; 0.032 s-1 for protochlorophyllide (mutant Y193F) [Menon 2009a]; 0.164 s-1 for protochlorophyllide (wild type enzyme) [Menon 2009a]; 0.011 s-1 for protochlorophyllide (mutant C199/C226S) [Menon 2009b]; 0.011 s-1 for protochlorophyllide (pH 7.5, 25°C, mutant C199S/C226S, co-substrate: NADPH) [Menon 2009b]; 0.011 s-1 for NADPH (pH 7.5, 25°C, mutant C199S/C226S, co-substrate: protochlorophyllide) [Menon 2009b]; 0.0113 s-1 for protochlorophyllide (mutant C37S/C226S) [Menon 2009b]; 0.0113 s-1 for protochlorophyllide (pH 7.5, 25°C, mutant C37S/C226S, co-substrate: NADPH) [Menon 2009b]; 0.0113 s-1 for NADPH (pH 7.5, 25°C, mutant C37S/C226S, co-substrate: protochlorophyllide) [Menon 2009b]; 0.0117 s-1 for protochlorophyllide (mutant C37S/C199S/C226S) [Menon 2009b]; 0.0117 s-1 for protochlorophyllide (pH 7.5, 25°C, mutant C37S/C199S/C226S, co-substrate: NADPH) [Menon 2009b]; 0.0117 s-1 for NADPH (pH 7.5, 25°C, mutant C37S/C199S/C226S, co-substrate: protochlorophyllide) [Menon 2009b]; 0.0118 s-1 for protochlorophyllide (mutant C226S) [Menon 2009b]; 0.0118 s-1 for protochlorophyllide (pH 7.5, 25°C, mutant C226S, co-substrate: NADPH) [Menon 2009b]; 0.0118 s-1 for NADPH (pH 7.5, 25°C, mutant C226S, co-substrate: protochlorophyllide) [Menon 2009b]; 0.162 s-1 for protochlorophyllide (mutant C199S) [Menon 2009b]; 0.162 s-1 for protochlorophyllide (pH 7.5, 25°C, mutant C199S, co-substrate: NADPH) [Menon 2009b]; 0.162 s-1 for NADPH (pH 7.5, 25°C, mutant C199S, co-substrate: protochlorophyllide) [Menon 2009b]; 0.163 s-1 for protochlorophyllide (mutant C37S/C199S) [Menon 2009b]; 0.164 s-1 for protochlorophyllide (mutant C37S) [Menon 2009b]; 0.164 s-1 for protochlorophyllide (pH 7.5, 25°C, mutant C37S, co-substrate: NADPH) [Menon 2009b]; 0.164 s-1 for NADPH (pH 7.5, 25°C, mutant C37S, co-substrate: protochlorophyllide) [Menon 2009b]; 0.165 s-1 for protochlorophyllide (wild type enzyme) [Menon 2009b]; 0.165 s-1 for protochlorophyllide (pH 7.5, 25°C, wild-type, co-substrate: NADPH) [Menon 2009b]; 0.165 s-1 for NADPH (pH 7.5, 25°C, wild-type, co-substrate: protochlorophyllide) [Menon 2009b]; 0.01 s-1 for protochlorophyllide (mutant enzyme N149V, at 25°C, pH not specified in the publication) [Menon 2016]
kcat in Thermosynechococcus vestitus: 0.01 s-1 for protochlorophyllide (mutant enzyme T145A, at 25°C, pH not specified in the publication) [Menon 2016]; 0.01 s-1 for protochlorophyllide (mutant enzyme T147F, at 25°C, pH not specified in the publication) [Menon 2016]; 0.01 s-1 for protochlorophyllide (mutant enzyme T230F, at 25°C, pH not specified in the publication) [Menon 2016]; 0.02 s-1 for protochlorophyllide (mutant enzyme N39V, at 25°C, pH not specified in the publication) [Menon 2016]; 0.02 s-1 for protochlorophyllide (mutant enzyme T147S, at 25°C, pH not specified in the publication) [Menon 2016]; 0.07 s-1 for protochlorophyllide (mutant enzyme N90A, at 25°C, pH not specified in the publication) [Menon 2016]; 0.1 s-1 for protochlorophyllide (mutant enzyme H236A, at 25°C, pH not specified in the publication) [Menon 2016]; 0.16 s-1 for protochlorophyllide (mutant enzyme G19A, at 25°C, pH not specified in the publication) [Menon 2016]; 0.16 s-1 for protochlorophyllide (mutant enzyme K42A, at 25°C, pH not specified in the publication) [Menon 2016]; 0.16 s-1 for protochlorophyllide (mutant enzyme R38V, at 25°C, pH not specified in the publication) [Menon 2016]; 0.16 s-1 for protochlorophyllide (mutant enzyme S16C, at 25°C, pH not specified in the publication) [Menon 2016]; 0.16 s-1 for protochlorophyllide (mutant enzyme S189A, at 25°C, pH not specified in the publication) [Menon 2016]; 0.16 s-1 for protochlorophyllide (mutant enzyme T230A, at 25°C, pH not specified in the publication) [Menon 2016]; 0.16 s-1 for protochlorophyllide (mutant enzyme T230S, at 25°C, pH not specified in the publication) [Menon 2016]; 0.17 s-1 for protochlorophyllide (wild type enzyme, at 25°C, pH not specified in the publication) [Menon 2016]; 0.17 s-1 for protochlorophyllide (mutant enzyme Y94F, at 25°C, pH not specified in the publication) [Menon 2016]; 0.007 s-1 for protochlorophyllide (pH 7.5, 40°C, mutant enzyme F233L) [Zhang 2021]; 0.013 s-1 for protochlorophyllide (pH 7.5, 40°C, mutant enzyme F233Y) [Zhang 2021]; 0.013 s-1 for protochlorophyllide (pH 7.5, 40°C, mutant enzyme P158F) [Zhang 2021]; 0.022 s-1 for protochlorophyllide (pH 7.5, 40°C, mutant enzyme K156N/I157V) [Zhang 2021]; 0.027 s-1 for protochlorophyllide (pH 7.5, 40°C, wild-type enzyme) [Zhang 2021]; 0.03 s-1 for protochlorophyllide (pH 7.5, 40°C, mutant enzyme F237Y) [Zhang 2021]; 0.035 s-1 for protochlorophyllide (pH 7.5, 40°C, mutant enzyme K156N) [Zhang 2021]; 0.037 s-1 for protochlorophyllide (pH 7.5, 40°C, mutant enzyme I157V) [Zhang 2021]
kcat in Thermosynechococcus vestitus: 0.037 s-1 for protochlorophyllide (pH 7.5, 40°C, mutant enzyme P158A) [Zhang 2021]
Function in Thermosynechococcus vestitus: physiological function (light-dependent reaction of chlorophyll biosynthesis. The enzyme (POR) is also important in plant development as it is the main constituent of prolamellar bodies in etioplast membranes) [Zhang 2021]
Variants in Thermosynechococcus vestitus: K197A (mutant, constructed for analysing the role of the conserved active site lysine) [Menon 2009a]; K197Q (mutant, constructed for analysing the role of the conserved active site lysine) [Menon 2009a]; K197R (mutant, constructed for analysing the role of the conserved active site lysine) [Menon 2009a]; Y193A (mutant, constructed for analysing the role of the conserved active site tyrosine) [Menon 2009a]; Y193F (mutant, constructed for analysing the role of the conserved active site tyrosine) [Menon 2009a]; Y193S (mutant, constructed for analysing the role of the conserved active site tyrosine) [Menon 2009a]; C199/C226S (mutant, mutation of the absolutely conserved cysteine residues) [Menon 2009b]; C199S (mutant, Cys199 has a relatively minor role in catalysis) [Menon 2009b]; C199S (kcat comparable to wild-type, relative activity comparable to wild-type, Kd (NADPH) comparable to wild-type, Kd (protochlorophyllide) comparable to wild-type) [Menon 2009b]; C199S/C226S (kcat more that 10fold decreased to wild-type, relative activity highly decreased compared to wild-type, Kd (NADPH) 2fold increased compared to wild-type, Kd (protochlorophyllide) 6fold increased compared to wild-type) [Menon 2009b]; C226S (mutant, mutation causes a remarkable change in the mechansim of the hydrogen transfer reactions) [Menon 2009b]; C226S (kcat more that 10fold decreased to wild-type, relative activity highly decreased compared to wild-type, Kd (NADPH) comparable to wild-type, Kd (protochlorophyllide) 4fold increased compared to wild-type) [Menon 2009b]; C37S (mutant, Cys37 has a relatively minor role in catalysis) [Menon 2009b]; C37S (kcat comparable to wild-type, relative activity comparable to wild-type, Kd (NADPH) increased compared to wild-type, Kd (protochlorophyllide) equal to wild-type) [Menon 2009b]; C37S/C199S (mutant, mutation of the absolutely conserved cysteine residues) [Menon 2009b]; C37S/C199S (kcat comparable to wild-type, relative activity comparable to wild-type, Kd (NADPH) 10fold increased compared to wild-type, Kd (protochlorophyllide) comparable to wild-type) [Menon 2009b]; C37S/C199S/C226S (mutant, mutation of the absolutely conserved cysteine residues) [Menon 2009b]; C37S/C199S/C226S (kcat more that 10fold decreased to wild-type, relative activity highly decreased compared to wild-type, Kd (NADPH) 10fold increased compared to wild-type, Kd (protochlorophyllide) 6fold increased compared to wild-type) [Menon 2009b]
Variants in Thermosynechococcus vestitus: C37S/C226S (mutant, mutation of the absolutely conserved cysteine residues) [Menon 2009b]; C37S/C226S (kcat more that 10fold decreased to wild-type, relative activity highly decreased compared to wild-type, Kd (NADPH) 10fold increased compared to wild-type, Kd (protochlorophyllide) 6fold increased compared to wild-type) [Menon 2009b]; G19A (the mutant shows wild type value for turnover number) [Menon 2016]; H236A (the mutant shows reduced value for turnover number compared to the wild type enzyme) [Menon 2016]; K42A (the mutant shows wild type value for turnover number) [Menon 2016]; N149V (the mutant shows reduced value for turnover number compared to the wild type enzyme) [Menon 2016]; N39V (the mutant shows reduced value for turnover number compared to the wild type enzyme) [Menon 2016]; N90A (the mutant shows reduced value for turnover number compared to the wild type enzyme) [Menon 2016]; R38V (the mutant shows wild type value for turnover number) [Menon 2016]; S16C (the mutant shows wild type value for turnover number) [Menon 2016]; S189A (the mutant shows wild type value for turnover number) [Menon 2016]; T145A (the mutant shows reduced value for turnover number compared to the wild type enzyme) [Menon 2016]; T147F (the mutant shows reduced value for turnover number compared to the wild type enzyme) [Menon 2016]; T147S (the mutant shows reduced value for turnover number compared to the wild type enzyme) [Menon 2016]; T230A (the mutant shows wild type value for turnover number) [Menon 2016]; T230F (the mutant shows reduced value for turnover number compared to the wild type enzyme) [Menon 2016]; T230S (the mutant shows wild type value for turnover number) [Menon 2016]; Y94F (the mutant shows wild type value for turnover number) [Menon 2016]; C226S (the formed protochlorophyllide species in C226S must differ compared to those formed in wild-type enzyme, for example, by attachment of the hydride at C18 rather than C17) [Archipowa 2018]; F233L (mutant enzyme shows around 40% of wild-type activity) [Zhang 2021]; F233Y (mutant enzyme shows around 40% of wild-type activity) [Zhang 2021]; F237Y (as in the wild-type enzyme the visible spectrum of protochlorophyllide bound to the mutant enzyme is red-shifted by about 12 nm compared to free protochlorophyllide) [Zhang 2021]; F240Y (distinct from the wild-type enzyme the visible spectrum of protochlorophyllide bound to the mutant enzyme is not red-shifted as compared to free protochlorophyllide) [Zhang 2021]
Variants in Thermosynechococcus vestitus: F244Y (distinct from the wild-type enzyme the visible spectrum of protochlorophyllide bound to the mutant enzyme is not red-shifted as compared to free protochlorophyllide) [Zhang 2021]; F247Y (distinct from the wild-type enzyme the visible spectrum of protochlorophyllide bound to the mutant enzyme is not red-shifted as compared to free protochlorophyllide) [Zhang 2021]
Subunits in Thermosynechococcus vestitus: oligomer (protochlorophyllide binding triggers formation of large oligomers of the enzyme (POR). Oligomer formation is most likely driven by the interaction of amino acid residues in the highly conserved lid regions. The lid residues position protochlorophyllide optimally to enable photocatalysis. Following protochlorophyllide binding, they also enable POR oligomerisation - a process that is reversed through subsequent photocatalysis in the early stages of chloroplast development) [Zhang 2021]; dimer [Dong 2020]
pH optimum in Thermosynechococcus vestitus: 7.5 (stopped-flow experiments) [Heyes 2008]; 7.5 (activity assay) [Menon 2009a, Menon 2009b]; 7.5 [Heyes 2009c]; 7.5 (assay at) [Menon 2009b]
Temperature optimum in Thermosynechococcus vestitus: 50 °C [McFarlane 2005]; 25 °C (stopped-flow experiments) [Heyes 2008]; 25 °C (activity assay) [Menon 2009a]; 25 °C [Heyes 2009c]; 25 °C (assay at) [Menon 2009b]
Crystal structure in Thermosynechococcus vestitus: vapor diffusion method in a sitting drop, structure of the cyanobacterial enzyme (LPOR) bound to NADPH, which reveals the molecular basis of a NADPH-binding pocket, a substrate cavity, and the proton-relay path [Dong 2020]
Cloning in Thermosynechococcus vestitus: expressed in Escherichia coli [Heyes 2007, Menon 2009b]; expression in Escherichia coli cells [Heyes 2008, Menon 2009a, Heyes 2009c, Menon 2009b]; overexpression in Escherichia coli [Durin 2009]; expressed in Escherichia coli BL21(DE3) cells [Menon 2016]; subcloned into the expression vector pRSETA and recombinantly expressed in Escherichia coli SoluBL21 [Archipowa 2018]; optimized and expressed in Escherichia coli [Dong 2020]
Application in Thermosynechococcus vestitus: analysis (POR is an ideal model for studying catalysis near the solvent glass transition) [Durin 2009]
Names used in Thermosynechococcus vestitus: POR [Heyes 2007, Heyes 2009a, Heyes 2008, Menon 2009a, Heyes 2009c, Menon 2009b, Durin 2009, Menon 2016, Archipowa 2018, Zhang 2021]; protochlorophyllide oxidoreductase [Heyes 2007, Heyes 2009a, Heyes 2008, Menon 2009a, Heyes 2009c, Menon 2009b, Durin 2009]; light-activated enzyme protochlorophyllide oxidoreductase [Menon 2016]; Light-dependent protochlorophyllide oxidoreductase [Archipowa 2018]; LPOR [Dong 2020]

References:
[Heyes 2006a] Heyes, D.J.; Kruk, J.; Hunter, C.N. Spectroscopic and kinetic characterization of the light-dependent enzyme protochlorophyllide oxidoreductase (POR) using monovinyl and divinyl substrates (2006), Biochem. J., 394, 243-248.
[McFarlane 2005] McFarlane, M.J.; Hunter, C.N.; Heyes, D.J. Kinetic characterisation of the light-driven protochlorophyllide oxidoreductase (POR) from Thermosynechococcus elongatus (2005), Photochem. Photobiol. Sci., 4, 1055-1059.
[Heyes 2007] Heyes, D.J.; Sakuma, M.; Scrutton, N.S. Laser excitation studies of the product release steps in the catalytic cycle of the light-driven enzyme, protochlorophyllide oxidoreductase (2007), J. Biol. Chem., 282, 32015-32020.
[Heyes 2009a] Heyes, D.J.; Sakuma, M.; Scrutton, N.S. Solvent-slaved protein motions accompany proton but not hydride tunneling in light-activated protochlorophyllide oxidoreductase (2009), Angew. Chem. Int. Ed. Engl., 48, 3850-3853.
[Heyes 2008] Heyes, D.J.; Menon, B.R.; Sakuma, M.; Scrutton, N.S. Conformational events during ternary enzyme-substrate complex formation are rate limiting in the catalytic cycle of the light-driven enzyme protochlorophyllide oxidoreductase (2008), Biochemistry, 47, 10991-10998.
[Menon 2009a] Menon, B.R.; Waltho, J.P.; Scrutton, N.S.; Heyes, D.J. Cryogenic and laser photoexcitation studies identify multiple roles for active site residues in the light-driven enzyme protochlorophyllide oxidoreductase (2009), J. Biol. Chem., 284, 18160-18166.
[Heyes 2009c] Heyes, D.J.; Sakuma, M.; de Visser, S.P.; Scrutton, N.S. Nuclear quantum tunneling in the light-activated enzyme protochlorophyllide oxidoreductase (2009), J. Biol. Chem., 284, 3762-3767.
[Menon 2009b] Menon, B.R.; Davison, P.A.; Hunter, C.N.; Scrutton, N.S.; Heyes, D.J. Mutagenesis alters the catalytic mechanism of the light-driven enzyme protochlorophyllide oxidoreductase (2009), J. Biol. Chem., 285, 2113-2119.
[Durin 2009] Durin, G.; Delaunay, A.; Darnault, C.; Heyes, D.J.; Royant, A.; Vernede, X.; Hunter, C.N.; Weik, M.; Bourgeois, D. Simultaneous measurements of solvent dynamics and functional kinetics in a light-activated enzyme (2009), Biophys. J., 96, 1902-1910.
[Menon 2016] Menon, B.R.; Hardman, S.J.; Scrutton, N.S.; Heyes, D.J. Multiple active site residues are important for photochemical efficiency in the light-activated enzyme protochlorophyllide oxidoreductase (POR) (2016), J. Photochem. Photobiol. B, 161, 236-243.
[Archipowa 2018] Archipowa, N.; Kutta, R.J.; Heyes, D.J.; Scrutton, N.S. Stepwise hydridet transfer in a biological system insights into the reaction mechanism of the light-dependent protochlorophyllide oxidoreductase (2018), Angew. Chem. Int. Ed. Engl., 57, 2682-2686 .
[Zhang 2021] Zhang, S.; Godwin, A.R.F.; Taylor, A.; Hardman, S.J.O.; Jowitt, T.A.; Johannissen, L.O.; Hay, S.; Baldock, C.; Heyes, D.J.; Scrutton, N.S. Dual role of the active site lid regions of protochlorophyllide oxidoreductase in photocatalysis and plant development (2021), FEBS J., 288, 175-189 .
[Dong 2020] Dong, C.S.; Zhang, W.L.; Wang, Q.; Li, Y.S.; Wang, X.; Zhang, M.; Liu, L. Crystal structures of cyanobacterial light-dependent protochlorophyllide oxidoreductase (2020), Proc. Natl. Acad. Sci. USA, 117, 8455-8461 .